CDK1 (cyclin dependent kinase 1)
Homo sapiens, OmniPath curated transcription factor targets

Targets, with the resources that list them (6):
- SMAD2 (SMAD family member 2): KEGG
- HEY1 (hes related family bHLH transcription factor with YRPW motif 1): KEGG
- HES1 (hes family bHLH transcription factor 1): KEGG
- EPHB2 (EPH receptor B2): KEGG
- RABGAP1L (RAB GTPase activating protein 1 like): KEGG
- MAPK1 (mitogen-activated protein kinase 1): KEGG
